Type: protein
Organism: Homo sapiens

Curated causal relations that act on it:
- NAE (complex: NAE1, UBA3) up-regulates the activity of [this protein] by neddylation.
  Evidence (PMID 25504797; Homo sapiens): The family of cullin proteins is the most established target for NEDD8. In humans, it is composed of seven cullins (Cul1, 2, 3, 4A, 4B, 5 and 7), whereas PARC (CUL9) and APC2 (component of the anaphase promoting complex APC) contain a cullin-homology domain. All cullins are modified with NEDD8The role of cullin NEDDylation is to enhance the activity of the CRLs and subsequent ubiquitination and degradation of the regulated substrates.

Regulated entity: CUL2
Identifier: Q13617
Protein name: Cullin-2